Possible Homo sapiens genes, matched automatically to the figure's text: PI3, SERPINF2, SART3, SLTM

Caption: Host type IA PI3K pathway components targeted in the RNAi screen. Invasin-mediated entry of Y. enterocolitica or InlB-mediated uptake of L. monocytogenes occurs through interaction with host β1 integrin or Met receptors, respectively (, , , ). In both of these entry pathways, type IA PI3K is activated downstream of host receptors and plays a critical role in bacterial internalization (, , , , ). Type IA PI3K uses PI(4,5)P2 as a substrate and produces the lipid second messenger PI(3,4,5)P3 (, ). PI(3,4)P2 is another second messenger, which is generated from PI(3,4,5)P3 by phosphatases. The RNAi-based screen performed in this study targeted three categories of host genes encoding proteins of the type IA PI3K signaling pathway. Category I genes encode 15 proteins that interact with the 85-kDa regulatory and/or 110-kDa catalytic subunit of PI3K. Category II genes code for 40 proteins that bind to the PI3K lipid product PI(3,4,5)P3 and/or PI(3,4)P2. Category III genes encode 14 products that are indirectly controlled by type IA PI3K.
Paper: Role of Host Type IA Phosphoinositide 3-Kinase Pathway Components in Invasin-Mediated Internalization of Yersinia enterocolitica. Georgina C. Dowd, et al. Infect Immun. 2016 Jun;84(6):1826-1841. PMC4907137, F1
Pathway figure: Host type IA PI3K pathway components targeted in the RNAi screen
